EC 2.1.4.1: glycine amidinotransferase (BRENDA) (part 2 of 2)
Reaction: L-arginine + glycine = L-ornithine + Guanidinoacetate

Verhoeven, N.M.; Salomons, G.S.; Jakobs, C. Laboratory diagnosis of defects of creatine biosynthesis and transport (2005), Clin. Chim. Acta, 361, 1-9.
Organisms: Homo sapiens
Natural substrates and products: L-arginine + glycine -> L-ornithine + guanidinoacetate (enzyme is involved in biosynthesis of creatine. Patients with AGAT deficiency show mental and motor retardation and severe delay in speech development. Both creatine and guanidinoacetate are decreased in body fluids of AGAT-deficient patients)
Source tissue: blood plasma; lymphoblast; urine
Application: medicine (diagnosis of AGAT deficiency can be conformed by enzymatic assays in various cell types. The genetic defects can be proven by mutation analysis of the gene involved. Prenatal diagnosis is possible by mutation analysis)
Names used: AGAT

Wang, L.; Chen, D.; Zhang, Y.; Lin, Y.; Li, J.; Zhang, H. Characterization of AGAT, GAMT and CT1 in amphioxus: implications for the evolutionary conservation of creatine metabolism related molecules at the invertebrate-to-vertebrate transition (2008), Dev. Genes Evol., 218, 681-689.
Organisms: Branchiostoma belcheri
Protein: Q0GU46
Natural substrates and products: L-arginine + glycine -> L-ornithine + guanidinoacetate
Source tissue: endostyle; gill; gonad; gut; mesendoderm; nephridium; neural cord; somite
Cloning: for sequencing and synthesizing of RNA probes for in situ hybridizations
Names used: AGAT; glycine amidinotransferase

Braissant, O.; Cagnon, L.; Monnet-Tschudi, F.; Speer, O.; Wallimann, T.; Honegger, P.; Henry, H. Ammonium alters creatine transport and synthesis in a 3D culture of developing brain cells, resulting in secondary cerebral creatine deficiency (2008), Eur. J. Neurosci., 27, 1673-1685.
Organisms: Rattus norvegicus
Protein: Gatm (P50442)
Natural substrates and products: L-arginine + glycine -> L-ornithine + guanidinoacetate
Inhibitors (-): NH4+ (NH4+-induced decrease in creatine and guanidinoacetate probably occurs through inhibition of AGAT enzymatic activity)
Source tissue: astrocyte; brain; glial cell; neuron; oligodendrocyte
Application: medicine (reaggregated brain cell three-dimensional cultures exposed to NH4Cl are used as an experimental model of hyperammonemia in the developing central nervous system)
Names used: AGAT; arginine:glycine amidinotransferase; glycine amidinotransferase

Braissant, O.; Henry, H. AGAT, GAMT and SLC6A8 distribution in the central nervous system, in relation to creatine deficiency syndromes: A review (2008), J. Inherit. Metab. Dis., 31, 230-239.
Organisms: Mammalia
Natural substrates and products: L-arginine + glycine -> L-ornithine + guanidinoacetate
Source tissue: brain; central nervous system; kidney; liver; pancreas
Application: medicine (creatine deficiency syndromes, either due to AGAT, GAMT or SLC6A8 deficiencies, lead to a complete absence, or a very strong decrease, of creatine within the brain)
Names used: AGAT; arginine:glycine amidinotransferase; glycine amidinotransferase

Braissant, O.; Bachmann, C.; Henry, H. Expression and function of AGAT, GAMT and CT1 in the mammalian brain (2007), Subcell. Biochem., 46, 67-81.
Organisms: Rattus norvegicus
Natural substrates and products: L-arginine + glycine -> L-ornithine + guanidinoacetate
Source tissue: astrocyte (adult brain); brain; central nervous system; choroid plexus (adult brain); endothelial cell (microcapillary endothelial cell, adult brain); epithelium (ependymal epithelium, adult brain, developing embryonic brain); forebrain (developing embryonic brain); hindbrain (developing embryonic brain); kidney; liver; midbrain (developing embryonic brain); neuron (adult brain); oligodendrocyte (adult brain); pancreas; spinal cord (developing embryonic brain)
Application: medicine (creatine deficiency syndromes, either due to AGAT, GAMT or SLC6A8 deficiencies, lead to a complete absence, or a very strong decrease, of creatine within the brain)
Names used: AGAT; arginine:glycine amidinotransferase; glycine amidinotransferase

Bera, S.; Wallimann, T.; Ray, S.; Ray, M. Enzymes of creatine biosynthesis, arginine and methionine metabolism in normal and malignant cells (2008), FEBS J., 275, 5899-5909.
Organisms: Mus musculus
Substrates and products: arginine + glycine -> ? (assay at pH 7.4, 37°C)
Specific activity: 0.0004 µmol/min/mg (Ehrlich ascites carcinoma cell); 0.0004 µmol/min/mg (sarcoma); 0.000485 µmol/min/mg (S180 cell); 0.00097 µmol/min/mg (kidney of sarcoma-bearing mice); 0.00099 µmol/min/mg (kidney of normal mice)
Function: physiological function (creatine synthesis)
Expression: up-regulated (high expression in malignant cells)
Source tissue: blood; Ehrlich ascites carcinoma cell; kidney; sarcoma cell (S180 cells); skeletal muscle
pH optimum: 7.4 (assay at)
Temperature optimum: 37 °C (assay at)
Names used: AGAT; L-arginine:glycine amidinotransferase

Bourdelas, A.; Li, H.Y.; Carron, C.; Shi, D.L. Dynamic expression pattern of distinct genes in the presomitic and somitic mesoderm during Xenopus development (2009), Int. J. Dev. Biol., 53, 1075-1079.
Organisms: Xenopus laevis
Protein: gatm (Q9IAJ6)
Expression: down-regulated (weak expression in notochord of embryo, in embryo no expression in neural tube and lateral plate mesoderm, weak expression at larval stage in endoderm); up-regulated (high expression patterns at gastrulation in dorsal region; in embryo high expression in somite and endodermal mass; at larval stage high expression in somites)
Source tissue: embryo; endoderm; gastrula (marginal zone, high level in dorsal region); larva; mesoderm; muscle (hypaxial); neural plate; notochord; somite; trunk
Names used: AGAT; glycine aminotransferase; L-arginine:glycine amidinotransferase

Brosnan, J.T.; Wijekoon, E.P.; Warford-Woolgar, L.; Trottier, N.L.; Brosnan, M.E.; Brunton, J.A.; Bertolo, R.F. Creatine synthesis is a major metabolic process in neonatal piglets and has important implications for amino acid metabolism and methyl balance (2009), J. Nutr., 139, 1292-1297.
Organisms: Sus scrofa
Protein: 7 to 8-d-old piglets, milk from lactating sows
Specific activity: 0.211 µmol/min/mg (kidney); 1.057 µmol/min/mg (pancreas)
Source tissue: blood; blood plasma; brain; kidney; liver; milk; pancreas; skeletal muscle; small intestine; stomach
pH optimum: 7.4 (assay at)
Names used: AGAT; arginine:glycine amidinotransferase

Muenchhoff, J.; Siddiqui, K.S.; Poljak, A.; Raftery, M.J.; Barrow, K.D.; Neilan, B.A. A novel prokaryotic L-arginine:glycine amidinotransferase is involved in cylindrospermopsin biosynthesis (2010), FEBS J., 277, 3844-3860.
Organisms: Cylindrospermopsis raciborskii, Cylindrospermopsis raciborskii AWT205
Protein: cyrA (B0LI36) (gene cyrA) [Cylindrospermopsis raciborskii, Cylindrospermopsis raciborskii AWT205]
Reaction and mechanism: L-arginine + glycine = L-ornithine + guanidinoacetate (reaction and kinetic mechanisms, overview) [Cylindrospermopsis raciborskii]
Natural substrates and products: L-arginine + glycine -> L-ornithine + guanidinoacetate [Cylindrospermopsis raciborskii, Cylindrospermopsis raciborskii AWT205]
Substrates and products: hydroxylamine + glycine -> L-ornithine + hydroxyguanidine [Cylindrospermopsis raciborskii, Cylindrospermopsis raciborskii AWT205]; L-arginine + glycine -> L-ornithine + guanidinoacetate (L-ornithine is formed in the presence of only a single substrate, arginine, and its production therefore does not require the presence of the second substrate, glycine) [Cylindrospermopsis raciborskii, Cylindrospermopsis raciborskii AWT205]; narrow substrate specificity, no activity with L-homoarginine, agmatine, L-canavanine, guanidine hydrochloride, urea, gamma-guanidinobutyric acid, and beta-guanidinoproprionic acid as amidino group donors, or L-alanine, beta-alanine, gamma-aminobutyric acid, ethanolamine, taurine, L-lysine, alpha-amino-oxyacetic acid and L-norvaline as amidino group acceptors, overview [Cylindrospermopsis raciborskii, Cylindrospermopsis raciborskii AWT205]
Inhibitors (-): L-ornithine (partial mixed product inhibition, L-ornithine therefore binds to the active site of CyrA at a binding site distinct from the hydroxylamine-binding site) [Cylindrospermopsis raciborskii]
Ki: 0.25 mM for L-ornithine (pH 8.5, 30°C) [Cylindrospermopsis raciborskii]
KM: Michaelis-Menten kinetics with non-natural substrate hydroxylamine, kinetic mechanism of CyrA as a hybrid of ping-pong and sequential mechanisms, overview [Cylindrospermopsis raciborskii]; 3.5 mM for L-arginine (pH 8.5, 30°C) [Cylindrospermopsis raciborskii]; 6.9 mM for glycine (pH 8.5, 30°C) [Cylindrospermopsis raciborskii]
kcat: 875 s-1 for glycine (per active site, pH 8.5, 30°C) [Cylindrospermopsis raciborskii]; 875 s-1 for L-arginine (per active site, pH 8.5, 30°C) [Cylindrospermopsis raciborskii]
Function: evolution (CyrA is phylogenetically distinct from other amidinotransferases) [Cylindrospermopsis raciborskii]; metabolism (CyrA is involved in the pathway for biosynthesis of the polyketide-derived hepatotoxin cylindrospermopsin) [Cylindrospermopsis raciborskii]
Subunits: dimer (2 * 45680, native enzyme, sequence calculation, 2 * 50120, His6-tagged enzyme, sequence calculation) [Cylindrospermopsis raciborskii]; tetramer (4 * 45680, native enzyme, sequence calculation, 4 * 50120, His6-tagged enzyme, sequence calculation) [Cylindrospermopsis raciborskii]
Molecular weight: 45680 Da (2 * 45680, native enzyme, sequence calculation, 2 * 50120, His6-tagged enzyme, sequence calculation) [Cylindrospermopsis raciborskii]; 45680 Da (4 * 45680, native enzyme, sequence calculation, 4 * 50120, His6-tagged enzyme, sequence calculation) [Cylindrospermopsis raciborskii]; 50120 Da (2 * 45680, native enzyme, sequence calculation, 2 * 50120, His6-tagged enzyme, sequence calculation) [Cylindrospermopsis raciborskii]; 50120 Da (4 * 45680, native enzyme, sequence calculation, 4 * 50120, His6-tagged enzyme, sequence calculation) [Cylindrospermopsis raciborskii]; 98000 Da (dimeric CyrA, gel filtration) [Cylindrospermopsis raciborskii]; 185000 Da (tetrameric CyrA, gel filtration) [Cylindrospermopsis raciborskii]
pH optimum: 8.5 [Cylindrospermopsis raciborskii]
pH range: 7-8.5 (25% of maximal activity at pH 7.0, maximal activity at pH 8.5) [Cylindrospermopsis raciborskii]
Temperature optimum: 32 °C [Cylindrospermopsis raciborskii]
Temperature range: 32-40 °C (20% of maximal activity at 40°C, maximal activity at 32°C) [Cylindrospermopsis raciborskii]
pI: 5.1 (sequence calculation, native enzyme) [Cylindrospermopsis raciborskii]; 5.6 (sequence calculation, His6-tagged enzyme) [Cylindrospermopsis raciborskii]
pH stability: 6.5 (purified recombinant enzyme, maximally stable at) [Cylindrospermopsis raciborskii]
Thermal stability: inactive CyrA lacks a well-defined tertiary structure at any temperature [Cylindrospermopsis raciborskii]; 44.5 °C (an inactivated form of this enzyme retains an appreciable amount of secondary structure elements even on heating to 94°C, but loses its tertiary structure at low temperature of 44.5°C resulting in a state reminiscent of a molten globule. The presence of 500 mm NaCl decreases Tmax at pH 7.5 from 54°C to 49°C) [Cylindrospermopsis raciborskii]
Storage: 4°C, purified CyrA, total loss of activity occurs within 48 h despite addition of reducing agents such as dithiothreitol, Tris(2-carboxyethyl) phosphine, or beta-mercaptoethanol [Cylindrospermopsis raciborskii]
Cloning: gene cyrA, DNA and amino acid sequence determination and analysis, phylogenetic analysis, overexpression of N-terminal His6-tagged CyrA in Escherichia coli strain BL21(DE3) [Cylindrospermopsis raciborskii]
Purification: recombinant N-terminal His6-tagged CyrA from Escherichia coli strain BL21(DE3) [Cylindrospermopsis raciborskii]
Names used: CyrA [Cylindrospermopsis raciborskii]

Muenchhoff, J.; Siddiqui, K.S.; Neilan, B.A. Identification of two residues essential for the stringent substrate specificity and active site stability of the prokaryotic L-arginine:glycine amidinotransferase CyrA (2012), FEBS J., 279, 805-815.
Organisms: Cylindrospermopsis raciborskii, Cylindrospermopsis raciborskii AWT205
Protein: cyrA (B0LI36) (gene cyrA) [Cylindrospermopsis raciborskii, Cylindrospermopsis raciborskii AWT205]
Natural substrates and products: L-arginine + glycine -> L-ornithine + guanidinoacetate [Cylindrospermopsis raciborskii, Cylindrospermopsis raciborskii AWT205]
Substrates and products: guanidinoacetate + glycine -> ? [Cylindrospermopsis raciborskii, Cylindrospermopsis raciborskii AWT205]; no activity with creatine, L-homoarginine, and L-canavanine by the wild-type enzyme, while mutants F245N, S247M, and F245N/S247M are also active L-homoarginine and L-canavanine, mutant F254N also slightly with creatine, overview [Cylindrospermopsis raciborskii, Cylindrospermopsis raciborskii AWT205]
Function: ligand-induced conformational changes in wild-type CyrA, structure-function-stability relationship, overview [Cylindrospermopsis raciborskii]
Variants: F245N (site-directed mutagenesis, exchange analogously to the human L-arginine:glycine amidinotransferase, h-AGAT. F245N variant seems to lack the potential ligand-induced conformational changes. Higher activity of the F245N variant is enthalpy-driven) [Cylindrospermopsis raciborskii]; F245N/S247M (site-directed mutagenesis, exchange analogously to the human L-arginine:glycine amidinotransferase, h-AGAT) [Cylindrospermopsis raciborskii]; the residue replacements do not change the kinetic mechanism of the three variant enzymes. The mutant protein variants have broad substrate specificity, e.g. the F245N variant additionally accepts creatine, with 7% relative activity [Cylindrospermopsis raciborskii]; S247M (site-directed mutagenesis, exchange analogously to the human L-arginine:glycine amidinotransferase, h-AGAT) [Cylindrospermopsis raciborskii]
Subunits: x * 50000, about, SDS-PAGE [Cylindrospermopsis raciborskii]; structure-function-stability relationship, overview [Cylindrospermopsis raciborskii]
Molecular weight: 50000 Da (x * 50000, about, SDS-PAGE) [Cylindrospermopsis raciborskii]
pH optimum: 7 (recombinant mutant F245N/S247M) [Cylindrospermopsis raciborskii]; 8 (recombinant mutants F245N and S247M) [Cylindrospermopsis raciborskii]; 8.5 (recombinant wild-type CyrA) [Cylindrospermopsis raciborskii]
pH range: 7-9 (above pH 9, the activity dropped rapidly for all enzymes) [Cylindrospermopsis raciborskii]
Temperature optimum: 30 °C (recombinant mutant F245N) [Cylindrospermopsis raciborskii]; 35 °C (recombinant wild-type CyrA and mutant F245N/S247M) [Cylindrospermopsis raciborskii]; 40 °C (recombinant mutant S247M) [Cylindrospermopsis raciborskii]
Temperature range: 30-45 °C (different optima for wild-type and mutant CyrAs, above 40°C activity decreases rapidly for all enzymes, including the S247M variant, which shows 18% of maximal activity at 45°C) [Cylindrospermopsis raciborskii]
Thermal stability: the three mutant variants have lower Tmax values than the wild-type with 54°C compared to 48°C, 51.5°C and 49.5°C for F245N, S247M, and F245N/S247M, respectively [Cylindrospermopsis raciborskii]
Cloning: gene cyrA, expression of N-terminal His6-tagged CyrA in Escherichia coli strain BL21(DE3) [Cylindrospermopsis raciborskii]
Purification: recombinant wild-type and mutant N-terminal His6-tagged CyrAs from Escherichia coli strain BL21(DE3) by metal affinity chromatography to over 95% purity [Cylindrospermopsis raciborskii]
Names used: CyrA [Cylindrospermopsis raciborskii]

Choe, C.U.; Atzler, D.; Wild, P.S.; Carter, A.M.; Boeger, R.H.; Ojeda, F.; Simova, O.; Stockebrand, M.; Lackner, K.; Nabuurs, C.; Marescau, B.; Streichert, T.; Mueller, C.; Lueneburg, N.; De Deyn, P.P.; Benndorf, R.A.; Baldus, S.; Gerloff, C.; Blankenberg, S.; Heerschap, A.; Grant, P.J.; Magnus, T.; Zeller, T.; Isbrandt, D.; Schwedhelm, E. Homoarginine levels are regulated by L-arginine:glycine amidinotransferase and affect stroke outcome: results from human and murine studies (2013), Circulation, 128, 1451-1461.
Organisms: Homo sapiens, Mus musculus, Mus musculus C57BL6
Protein: GATM (P50440) (gene AGAT) [Homo sapiens]; Gatm (Q9D964) [Mus musculus, Mus musculus C57BL6]
Natural substrates and products: L-arginine + glycine -> L-ornithine + guanidinoacetate [Mus musculus, Mus musculus C57BL6]
Function: malfunction (AGAT deficiency (and consequently homoarginine and creatine deficiency) is associated with larger infarct volumes and worse neurological deficits compared with wild-type littermates. Homoarginine is absent in enzyme knockout AGAT-/- mice and increased in guanidinoacetate N-methyltransferase knockout mice, GAMT-/-. Cerebral damage and neurological deficits in experimental stroke are increased in AGAT-/- mice and attenuated by homoarginine supplementation, whereas infarct size in GAMT-/- mice is decreased compared with controls) [Mus musculus]; metabolism (plasma homoarginine as strongly associated with single nucleotide polymorphisms in the L-arginine:glycine amidinotransferase (AGAT) gene, and increased AGAT expression in a cell model is associated with increased homoarginine, link between plasma homoarginine and outcome after experimental ischemic stroke. Allele-specific homoarginine plasma levels across the L-arginine:glycine amidinotransferase (AGAT) genotypes, overview) [Homo sapiens, Mus musculus]
Expression: up-regulated (a guanidinoacetate N-methyltransferase deletion (GAMT-/-) causes gene AGAT upregulation) [Mus musculus]
Localisation: mitochondrion [Homo sapiens]
Source tissue: brain [Homo sapiens, Mus musculus]
Cloning: gene AGAT, recombinant expression in HEK-293 cells [Homo sapiens]
Names used: AGAT [Homo sapiens]; L-arginine:glycine amidinotransferase [Homo sapiens, Mus musculus]

Jang, H.J.; Lee, M.O.; Kim, S.; Kim, T.H.; Kim, S.K.; Song, G.; Womack, J.E.; Han, J.Y. Biallelic expression of the L-arginine:glycine amidinotransferase gene with different methylation status between male and female primordial germ cells in chickens (2013), Poult. Sci., 92, 760-769.
Organisms: Gallus gallus, Gallus gallus Korean Oge, Gallus gallus White leghorn
Protein: GATM (Q9I9K9) [Gallus gallus, Gallus gallus Korean Oge, Gallus gallus White leghorn]
Substrates and products: L-arginine + glycine -> L-ornithine + guanidinoacetate [Gallus gallus, Gallus gallus White leghorn, Gallus gallus Korean Oge]
Function: Biallelic expression of the L-arginine:glycine amidinotransferase gene with different methylation status between male and female primordial germ cells in chickens [Gallus gallus]
Localisation: mitochondrion [Gallus gallus]
Source tissue: embryo (the GATM gene displays biallelic expression in somatic embryonic and extraembryonic tissues) [Gallus gallus]; germ cell (the GATM gene displays biallelic expression in primordial germ cells) [Gallus gallus]; kidney [Gallus gallus]; liver [Gallus gallus]; the GATM gene displays biallelic expression in primordial germ cells as well as somatic embryonic, extraembryonic, and adult chicken tissues, tissue-specific expression analysis, overview. Very low expression in embryonic heart and fibroblasts [Gallus gallus]
Cloning: gene GATM, a differentially methylated region is detected in the eighth intron of the L-arginine:glycine amidinotransferase gene. The methylation in male primordial germ cells of 6-8-days-old embryos is higher than that in female primordial germ cells, genotyping, the GATM gene displays biallelic expression in primordial germ cells as well as somatic embryonic, extraembryonic, and adult chicken tissues, reverse-transcription PCR and quantitative real-time PCR expression analyses, sequence comparisons [Gallus gallus]
Names used: GATM [Gallus gallus]; L-arginine:glycine amidinotransferase [Gallus gallus]

Faller, K.M.E.; Atzler, D.; McAndrew, D.J.; Zervou, S.; Whittington, H.J.; Simon, J.N.; Aksentijevic, D.; Ten Hove, M.; Choe, C.U.; Isbrandt, D.; Casadei, B.; Schneider, J.E.; Neubauer, S.; Lygate, C.A. Impaired cardiac contractile function in arginine glycine amidinotransferase knockout mice devoid of creatine is rescued by homoarginine but not creatine (2018), Cardiovasc. Res., 114, 417-430 .
Organisms: Mus musculus
Natural substrates and products: L-arginine + glycine -> L-ornithine + guanidinoacetate
Function: malfunction (enzyme-deficient mice develop cardiac dysfunction. Enzyme-deficient mice have rescuable changes in body water and organ weights suggesting a role for creatine as a compatible osmolyte. Creatine-naive enzyme-deficient mice have haemodynamic impairment with low left ventricular systolic pressure and reduced inotropy, lusitropy, and contractile reserve)
Names used: AGAT; arginine:glycine amidinotransferase